Transcription factor: Ascl1 (achaete-scute family bHLH transcription factor 1)
Species: Mus musculus
Database: TRRUST v2
Content: regulatory links found by sentence-based text mining and checked by hand

Activated targets (7):
- Bub1 (BUB1, mitotic checkpoint serine/threonine kinase): PMID 15060276
- Cdkn2d (cyclin dependent kinase inhibitor 2D): PMID 15060276
- Dll4 (delta like canonical Notch ligand 4): PMID 24257627
- Pdgfra (platelet derived growth factor receptor, alpha polypeptide): PMID 17442807
- Phox2a (paired-like homeobox 2a): PMID 9435282
- Rnd3 (Rho family GTPase 3): PMID 21435554
- Tph2 (tryptophan hydroxylase 2): PMID 19542360

Targets, direction not stated (2):
- Dll3 (delta like canonical Notch ligand 3): PMID 19389376
- Hes5 (hes family bHLH transcription factor 5): PMID 22714260
